LRRC74B (Homo sapiens): relations recorded in Comparative Toxicogenomics Database

LRRC74B is affected by S-(1,2-dichlorovinyl)-L-cysteine [PMID 35811015]; benzo[a]pyrene [PMID 27901495]; bisphenol A [PMID 31715268]; clothianidin [PMID 31626844]; lipopolysaccharide [PMID 35811015]; paracetamol [PMID 26690555]; valproic acid [PMID 29154799].